Organism: Saccharomyces cerevisiae S288C
Source: YHTP2008, clusters from affinity purification and mass spectrometry

Subunits:
- ARC15
- ARC18
- ARC19
- ARC35
- ARC40
- ARP2
- ARP3

Related known complex: Arp2p/Arp3p complex; Actin-associated proteins

Complex: High-throughput cluster 48